Organism: Dianthus caryophyllus (Carnation) (Clove pink)

Member: Deoxyhypusine synthase, gene DHS, UniProt Q9AXQ8, EC 2.5.1.46
  [eIF5A protein]-L-lysine + spermidine = [eIF5A protein]-deoxyhypusine + propane-1,3-diamine [RHEA:33299]
  Cofactors: NAD(+)
  Function: Catalyzes the NAD-dependent oxidative cleavage of spermidine and the subsequent transfer of the butylamine moiety of spermidine to the epsilon-amino group of a specific lysine residue of the eIF-5A precursor protein to form the intermediate deoxyhypusine residue. Also able to produce homospermidine from putrescine (By similarity).

Pathway: eIF5A hypusination (protein modification) in Dianthus caryophyllus (Carnation) (Clove pink).
